Category: Acute Myeloid Leukemia, M1
Organism: Homo sapiens
Source: DisGeNet, disease

Members (106):
ADCY7, AGRN, ANXA2, ANXA4, ANXA5, ANXA6, AQP9, ASMTL, ASXL2, ATP1B1, BAALC, BACH2, BCL2, CAPG, CAPN2, CASP7, CBFB, CCND2, CD33, CD44, CD9, CDK6, CEBPA, CEBPD, CHMP5, CNR2, CSF1R, CSF2, CSF3, CST3, CTNNA1, CTSH, CTSZ, DAPK1, DHX15, DNMT3A, EHD3, EHMT2, EIF4EBP1, ENAH, ENO2, ERG, FAS, FHL2, FLT3, FOXO1, FXYD6, GAS2L1, GATA2, GFI1
GTF2I, H1-0, H1-2, HGF, HOXA9, HSPB1, ID2, IDH1, IDH2, IFI30, JAK2, KMT2A, KMT2C, KRAS, LPAR1, LYL1, MET, MN1, MX1, MYC, MYH11, NF1, NPM1, NRAS, NUP98, PDE4B, PIM2, POU4F1, PSIP1, PTPN11, PXDN, RASGRP1, RGS2, RUNX1, RUNX1T1, RUNX3, S100A10, S100A8, SEPTIN9, SGK1, SPARC, SPI1, SPRY4, STAT3, SVIL, SYNGR1, TCEA2, TNFSF10, TRH, TRIO
TSC2, TUBB2A, VOPP1, VSIG4, WT1, ZBTB7A